Sulfates
Mammalia, Comparative Toxicogenomics Database, MeSH D013431

Interactions in context:
- Mercury inhibits the reaction [SLC26A1 protein results in increased transport of Sulfates] (PMID 9925802)
- SLC26A1 protein results in increased transport of Sulfates (PMID 9925802)
